Interplay Between Notch and YAP/TAZ Pathways in the Regulation of Cell Fate During Embryo Development
Interplay Between Notch and YAP/TAZ Pathways in the Regulation of Cell Fate During Embryo Development. Carolyn Engel-Pizcueta, et al. Front Cell Dev Biol. 2021;9:711531. PMC8417249, F2

Mechanosensing in the control of cell fate decisions: the YAP/TAZ pathway acting upstream of Notch signaling in cell-autonomous vs. non–cell-autonomous mechanisms. (A,A’) Schematic representation of a chick fetal muscle. Muscle progenitors are depicted in orange and muscle fibers in blue. (A’) Magnification of the framed region in (A). Upon muscle contraction, YAP translocates to the nucleus, binds to TEAD, and activates the transcription of Jag2. Jagged2 ligand activates Notch receptor in the neighboring cell and maintains the muscle progenitor in a non–cell-autonomous manner (). (B,B’) Schematic representation of a mammalian epidermis. Epidermal progenitors are depicted in orange and cells committing to the epidermal fate in blue. Differentiated epidermal cells are depicted in gray. (B’) Magnification of the framed region in (B). YAP/TAZ–TEAD drive the expression of Dll1 and Dll3 that cis inhibit Notch signaling in basal progenitors, preventing epidermal differentiation in a cell-autonomous manner ().
